MIBiG BGC0000250: nogalaviketone, nogalonic acid, nogalonic acid methyl ester, nogalamycinone and 4 more

Organism: Streptomyces nogalater (NCBI taxon 38314)
Biosynthetic class: PKS, Type II; saccharide, hybrid/tailoring (glycosyltransferase AAF01809.1 (evidence: Knock-out construct); glycosyltransferase AAF01811.1 (evidence: Activity assay))
Locus: AJ224512.2. Evidence linking the locus to the compound: Enzymatic assays; Heterologous expression
Annotation: completeness complete, quality questionable, entry retired (Retired in the 2.0 release for unknown reasons).

Compounds
- nogalaviketone: C21H16O8, 396.0845 Da; SMILES OC1=CC=CC2=C1C(C3=C(O)C(C(C[C@](C)(O)[C@@H]4C(OC)=O)=O)=C4C=C3C2=O)=O
- nogalonic acid: C20H14O8, 382.0689 Da; SMILES CC(CC(C1=C(CC(O)=O)C=C(C2=O)C(C(C3=C2C=CC=C3O)=O)=C1O)=O)=O
- nogalonic acid methyl ester: C21H16O8, 396.0845 Da; SMILES CC(CC(C1=C(CC(OC)=O)C=C(C2=O)C(C(C3=C2C=CC=C3O)=O)=C1O)=O)=O
- nogalamycinone: C21H18O8, 398.1002 Da; SMILES COC(=O)[C@@H]1C2=C([C@@H](O)C[C@]1(C)O)C(O)=C1C(=O)C3=C(C=CC=C3O)C(=O)C1=C2; database ids npatlas:NPA01497
- 3',4'-demethoxynogalose-nogalamycinone: C28H30O12, 558.1737 Da; SMILES OC1=C([C@@H](O[C@H]2[C@H](O)[C@@](O)(C)[C@@H](O)[C@H](C)O2)C[C@@](O)(C)[C@@H]3C(OC)=O)C3=CC4=C1C(C5=C(O)C=CC=C5C4=O)=O
- 3',4'-demethoxynogalose-1-hydroxynogalamycinone: C29H32O13, 588.1843 Da; SMILES OC1=C([C@@H](O[C@H]2[C@H](OC)[C@@](O)(C)[C@@H](O)[C@H](C)O2)C[C@@](O)(C)[C@@H]3C(OC)=O)C3=CC4=C1C(C5=C(O)C=CC(O)=C5C4=O)=O
- nogalamycin F: C35H42O16, 718.2473 Da; SMILES OC1=C([C@@H](O[C@H]2[C@H](OC)[C@@](O)(C)[C@@H](O)[C@H](C)O2)C[C@@](O)(C)[C@@H]3C(OC)=O)C3=CC4=C1C(C5=C(O)C=CC(O[C@@H]6O[C@@H](C)[C@@H](O)[C@@H](O)C6)=C5C4=O)=O; bioactivity: cytotoxic
- nogalamycin R: C37H45NO15, 743.2789 Da; SMILES OC1=C([C@@H](O[C@H]2[C@H](OC)[C@@](O)(C)[C@@H](O)[C@H](C)O2)C[C@@](O)(C)[C@@H]3C(OC)=O)C3=CC4=C1C(C5=C(O)C=C6C(O[C@@H]7O[C@@]6(C)[C@@H](O)[C@@H](N(C)C)C7)=C5C4=O)=O; bioactivity: cytotoxic

Annotated genes
- snoa1 (CAA12017.1). role: scaffold biosynthesis (shown by other in vivo study)
- snoa2 (CAA12018.1). role: scaffold biosynthesis (shown by other in vivo study)
- snoa3 (CAA12019.1). role: scaffold biosynthesis (shown by other in vivo study)
- snoaD (CAA12013.1). role: scaffold biosynthesis (shown by other in vivo study)
- snoaE (CAA12012.1). role: scaffold biosynthesis (shown by other in vivo study)
- snoaB (CAA12015.1). role: scaffold biosynthesis (shown by other in vivo study; activity assay)

References: PMID 12715874, PMID 11683270, PMID 10639368, PMID 9349712, PMID 8668120, PMID 22633415, PMID 22120896